CD27 (Homo sapiens): relations recorded in Comparative Toxicogenomics Database
Pathway Commons computed the links between genes from records about chemicals. Many just mean that two genes share a chemical or a treatment in the cited papers.

CD27 is affected by 2,3,7,8-tetrachlorodibenzodioxine [PMID 27913140]; 3-chloropropane-1,2-diol [PMID 28070108]; 4,4'-sulfonyldiphenol [PMID 33312107]; Arsenic [PMID 24675094, 27838757]; Arsenic Trioxide [PMID 17530438]; CGP 52608 [PMID 28238834]; Licochalcone B [PMID 33647349]; PhIP [PMID 20816883]; benzo[a]pyrene [PMID 27901495]; bisphenol A [PMID 33312107]; bortezomib [PMID 17895889]; hydroxychloroquine [PMID 28863153]; methotrexate [PMID 28863153]; nickel atom [PMID 24768652, 25583101]; niclosamide [PMID 36318118]; paraquat [PMID 18836921]; poly(propyleneimine) analog [PMID 16308212]; pyrethrins [PMID 35321623]; simvastatin [PMID 18453621]; sulfasalazine [PMID 28863153]; trichloroethene [PMID 20530238]; valproic acid [PMID 29154799]; zoledronic acid [PMID 19036117].
CD27 is in a complex with RORA.